MNXR173017: reaction in the MetaNetX namespace

Reaction: FADH2 + CO2 + succinate + H2O = FAD + 2-oxoglutarate + O2
Not balanced or not checked.

The same reaction in each source database:
- SABIO-RK 15246: O2 + FAD + 2-Oxoglutarate = H2O + CO2 + Succinate + FADH2
